5''-Phosphoribostamycin
KEGG compound C18004

## Properties
- Formula: C17H35N4O13P
- Exact mass: 534.1938
- Mol weight: 534.45

## Reactions
- 5-Phospho-alpha-D-ribose 1-diphosphate + Neamine <=> Diphosphate + 5''-Phosphoribostamycin (R08898, EC 2.4.2.49)
- 5''-Phosphoribostamycin + H2O <=> Ribostamycin + Orthophosphate (R08899, EC 3.1.3.88)

## Pathways
- Neomycin, kanamycin and gentamicin biosynthesis (map00524)
- Biosynthesis of secondary metabolites (map01110)

## Cross-references
- PubChem: 96024224
